Reaction: 5-S-glutathionyl-noradrenochrome hydroquinone = glutathione + Noradrenochrome
Mass and charge balanced.

The same reaction in each source database:
- BiGG: 5-S-glutathionyl-noradrenochrome hydroquinone = Reduced glutathione + Noradrenochrome
- BiGG: 5-S-glutathionyl-noradrenochrome hydroquinone = Noradrenochrome + Reduced glutathione
- VMH: Reduced glutathione + noradrenochrome => 5-S-glutathionyl-noradrenochrome hydroquinone

Names: RE2523

Source identifiers: BiGG RE2523C, BiGG RE2523X, VMH RE2523C, VMH RE2523X
MetaNetX MNXR103692
